# glutamate---putrescine ligase
EC 6.3.1.11
Class: Ligases > Forming carbon-nitrogen bonds > Acid-D-ammonia (or amine) ligases (amide synthases)
Systematic name: L-glutamate:putrescine ligase (ADP-forming)
Also called: gamma-glutamylputrescine synthetase; YcjK

[Reaction]
  ATP + L-glutamate + putrescine = ADP + phosphate + gamma-L-glutamylputrescine

[Reactions in KEGG]
  ATP + L-Glutamate + Putrescine <=> ADP + Orthophosphate + gamma-L-Glutamylputrescine (R07414)

[Substrates]
  ATP; L-glutamate; putrescine

[Products]
  ADP; phosphate; gamma-L-glutamylputrescine

[Pathways]
  Arginine and proline metabolism (map00330)
  Metabolic pathways (map01100)

[Comment]
  Forms part of a novel bacterial putrescine utilization pathway in Escherichia coli.

[Orthologs]
  gamma-glutamylputrescine synthase (puuA, K09470): E. coli puuA

[History]
  EC 6.3.1.11 created 2005

[References]
  Kurihara S et al. A novel putrescine utilization pathway involves gamma-glutamylated intermediates of Escherichia coli K-12. J Biol Chem 280:4602-8 (2005) PMID:15590624
